Pathway: L-histidine biosynthesis
Organism: Cyanidioschyzon merolae (strain NIES-3377 / 10D) (Unicellular red alga)

Class: Amino-acid biosynthesis

Sub-pathway: L-histidine from 5-phospho-alpha-D-ribose 1-diphosphate
Step 5 of 9: Imidazole glycerol phosphate synthase subunit hisH, gene hisH, UniProt Q85FY4, EC 4.3.2.10, 3.5.1.2
  5-[(5-phospho-1-deoxy-D-ribulos-1-ylimino)methylamino]-1-(5-phospho-beta-D-ribosyl)imidazole-4-carboxamide + L-glutamine = D-erythro-1-(imidazol-4-yl)glycerol 3-phosphate + 5-amino-1-(5-phospho-beta-D-ribosyl)imidazole-4-carboxamide + L-glutamate + H(+) [RHEA:24793]
  L-glutamine + H2O = L-glutamate + NH4(+) [RHEA:15889]
  Location: Plastid, chloroplast
  Evidence for the pathway: by sequence model
